MNXR119899: 1-acylglycerophosphocholine O-acyltransferase

Reaction: a [glycerolipid]-auricolate (MNXM147943) + CoA (MNXM727276) = auricoloyl-CoA (MNXM148096) + a glycerolipid (MNXM55310)
Not balanced or not checked.
Compounds:
- a [glycerolipid]-auricolate (MNXM147943; metacycM:CPD-17399), C20H35O2*, charge 0, SMILES [*]C(=O)CCCCCCCCC/C=C\C[C@H](O)CC/C=C\CC
- CoA (MNXM727276; chebi:57287), C21H32N7O16P3S, charge -4, SMILES CC(C)(COP(=O)([O-])OP(=O)([O-])OC[C@H]1O[C@@H](N2C=NC3=C2N=CN=C3N)[C@H](O)[C@@H]1OP(=O)([O-])[O-])[C@@H](O)C(=O)NCCC(=O)NCCS
- auricoloyl-CoA (MNXM148096; metacycM:CPD-15367), C41H66N7O18P3S, charge -4, SMILES CC/C=C\CC[C@@H](O)C/C=C\CCCCCCCCCC(=O)SCCNC(=O)CCNC(=O)[C@H](O)C(C)(C)COP(=O)([O-])OP(=O)([O-])OC[C@H]1O[C@@H](N2C=NC3=C2N=CN=C3N)[C@H](O)[C@@H]1OP(=O)([O-])[O-]
- a glycerolipid (MNXM55310; metacycM:Glycerolipids), H4*, charge 0, SMILES [H][*]([H])([H])[H]
EC numbers: 2.3.1.23 (1-acylglycerophosphocholine O-acyltransferase)

The same reaction in each source database:
- MetaCyc RXN-16157: auricoloyl-CoA + a glycerolipid <=> a [glycerolipid]-auricolate + coenzyme A
